MNXR168447: reaction in the MetaNetX namespace

Reaction: NADH (MNXM10) + 2-arylpropionate (MNXM4966) = a 2-methyl-branched fatty aldehyde (MNXM6735) + NAD(+) (MNXM8) + H2O (WATER)
Not balanced or not checked.

The same reaction in each source database:
- Rhea 44008: a 2-methyl-branched fatty aldehyde + NAD(+) + H2O = a 2-methyl fatty acid + NADH + 2 H(+)
